YNCG0041W (SGD:S000006623)
GO-CAM causal activity model. Organism: Saccharomyces cerevisiae S288C.

Annotated activities:
- YNCG0041W acts in translational elongation [curator inference: PMID 9023104]
- YNCG0041W acts in mitochondrial translation [mutant phenotype: PMID 17560369]
- YNCG0041W has triplet codon-amino acid adaptor activity [mutant phenotype: PMID 17560369]
Other statements:
- YNCG0041W (located in cytosol) [direct assay: PMID 8915539]
- YNCG0041W (located in mitochondrion) [direct assay: PMID 8915539]